Klra22 (MGI:MGI:2136939)
Organism: Mus musculus
Type: Gene Ontology causal activity model

Annotated activities:
- Klra22 has no recorded molecular function [no data found: GO_REF:0000015]
- Klra22 has no recorded biological process [no data found: GO_REF:0000015]
Other statements:
- Klra22 (located in plasma membrane) [author statement supported by traceable reference: PMID 11290784]